RAF1 (Homo sapiens): relations recorded in HumanCyc
Pathway Commons derived these pairs by rule from the database's reactions. Any PMIDs belong to those reactions, and may not test the pair.

RAF1 catalyses a step that follows the step catalysed by OGA [PMID 11788610].